Reaction: ent-kaur-16-ene (MNXM1188) = Aconitine (MNXM1370940)
Not balanced or not checked.

The same reaction in each source database:
- ModelSEED: ent-Kaurene = Aconitine

Names: R06195

Source identifiers: ModelSEED rxn04145
MetaNetX MNXR197965
